AMP biosynthesis via de novo pathway in Aedes aegypti (Yellowfever mosquito) (Culex aegypti)

Class: Purine metabolism

Sub-pathway: AMP from IMP
Step 1 of 2: Adenylosuccinate synthetase, gene AAEL003161, UniProt Q17G75, EC 6.3.4.4
  IMP + L-aspartate + GTP = N(6)-(1,2-dicarboxyethyl)-AMP + GDP + phosphate + 2 H(+) [RHEA:15753]
  Cofactors: Mg(2+)
  Location: Cytoplasm
  Function: Plays an important role in the de novo pathway and in the salvage pathway of purine nucleotide biosynthesis. Catalyzes the first committed step in the biosynthesis of AMP from IMP (By similarity).
  Evidence for the pathway: by sequence model
